Disease: Paramyotonia congenita
KEGG disease H00743
Category: Nervous system disease; Musculoskeletal disease

Paramyotonia congenita (PMC), which is also known as Eulenburg's disease, is an autosomal dominant inherited disease whose predominant feature is an episodic cold- or exercise-induced muscle myotonia in exposed areas (mainly the face, neck, and hands) that lasts for minutes to hours. The disease may also progress later in life, with stiffness giving way to flaccid paralysis and weakness in exposed or exercised muscles. It is caused by mutations in the sodium channel gene SCN4A.

Genes
  SCN4A (sodium voltage-gated channel alpha subunit 4)

Parent group
  Non-dystrophic myotonia

Classification
  Human diseases in ICD-11 classification > 08 Diseases of the nervous system > Diseases of neuromuscular junction or muscle > Primary disorders of muscles > 8C74  Periodic paralyses or disorders of muscle membrane excitability

Comment
  PMC mutations are concentrated around exons 22 and 24 of SCN4A, the commonest mutations being the Thr1313Met mutation and a variety of substitutions at position 1448.

Cross-references
  ICD-11: 8C74.0
  MeSH: D020967
  OMIM: 168300

References
  Raja Rayan DL and Hanna MG. Skeletal muscle channelopathies: nondystrophic myotonias and periodic paralysis. Curr Opin Neurol 23:466-76 (2010) doi:10.1097/WCO.0b013e32833cc97e
  Platt D and Griggs R. Skeletal muscle channelopathies: new insights into the periodic paralyses and nondystrophic myotonias. Curr Opin Neurol 22:524-31 (2009) doi:10.1097/WCO.0b013e32832efa8f
  Heatwole CR and Moxley RT 3rd. The nondystrophic myotonias. Neurotherapeutics 4:238-51 (2007) doi:10.1016/j.nurt.2007.01.012
